RNA Polymerase II Transcription

Organism: Homo sapiens
Source: Reactome R-HSA-73857; GO: transcription by RNA polymerase II (GO:0006366)

Part of: Gene expression (Transcription)
Child pathways:
- RNA Pol II CTD phosphorylation and interaction with CE
- RNA Polymerase II Transcription Termination
- RNA polymerase II transcribes snRNA genes
- RNA Polymerase II Transcription Initiation And Promoter Clearance
- RNA Polymerase II Transcription Elongation
- Generic Transcription Pathway
- RNA Polymerase II Pre-transcription Events
- RNA Polymerase II Transcription Pre-Initiation And Promoter Opening

RNA polymerase II (Pol II) is the central enzyme that catalyses DNA- directed mRNA synthesis during the transcription of protein-coding genes. Pol II consists of a 10-subunit catalytic core, which alone is capable of elongating the RNA transcript, and a complex of two subunits, Rpb4/7, that is required for transcription initiation.
The transcription cycle is divided in three major phases: initiation, elongation, and termination. Transcription initiation include promoter DNA binding, DNA melting, and initial synthesis of short RNA transcripts. The transition from initiation to elongation, is referred to as promoter escape and leads to a stable elongation complex that is characterized by an open DNA region or transcription bubble. The bubble contains the DNA-RNA hybrid, a heteroduplex of eight to nine base pairs. The growing 3-end of the RNA is engaged with the polymerase complex active site. Ultimately transcription terminates and Pol II dissocitates from the template.
References, PMID: 14969722, 26789250

Participating genes (sub-pathways included) (1327): ABCA6, ABL1, ACTL6A, ACTL6B, ADRM1, AFF4, AGO1, AGO2, AGO3, AGO4, AGRP, AIFM2, AKT1, AKT2, AKT3, ANAPC1, ANAPC10, ANAPC11, ANAPC15, ANAPC16, ANAPC2, ANAPC4, ANAPC5, ANAPC7, APAF1, APOE, AR, ARID1A, ARID1B, ARID2, ARID3A, ARNT, ARNT2, ASH2L, ATAD2, ATF2, ATM, ATP1B4, ATR, ATRIP, ATXN3, AURKA, AURKB, AUTS2, AXIN1, BANP, BARD1, BAX, BBC3, BCL2L11, BCL2L14, BCL6, BDNF, BGLAP, BID, BIRC5, BLK, BLM, BMAL1, BMI1, BMP2, BNIP3L, BRCA1, BRD1, BRD2, BRD7, BRIP1, BRPF1, BRPF3, BTG1, BTG2, CALM1, CAMK2A, CAMK2B, CAMK2D, CAMK2G, CAMK4, CARM1, CASP1, CASP10, CASP2, CASP6, CAT, CAV1, CBFB, CBX2, CBX3, CBX4, CBX5, CBX6, CBX8, CCN2, CCNA1, CCNA2, CCNB1, CCNC, CCND1, CCND2, CCND3, CCNE1, CCNE2, CCNG1, CCNG2, CCNH, CCNK, CCNT1, CCNT2, CDC16, CDC23, CDC25C, CDC26, CDC27, CDC7, CDC73, CDK1, CDK12, CDK13, CDK2, CDK4, CDK5, CDK5R1, CDK6, CDK7, CDK8, CDK9, CDKN1A, CDKN1B, CDKN2A, CDKN2B, CEBPB, CGA, CGB3, CHD3, CHD4, CHEK1, CHEK2, CHM, CITED1, CITED2, CITED4, CLDN5, CLP1, CNOT1, CNOT10, CNOT11, CNOT12, CNOT2, CNOT3, CNOT4, CNOT6, CNOT6L, CNOT7, CNOT8, CNOT9, COL1A1, COL1A2, COX1, COX2, COX3, COX4I1, COX4I2, COX5A, COX5B, COX6A1, COX6A2, COX6B1, COX6B2, COX6C, COX7A1, COX7A2, COX7A2L, COX7B, COX7C, COX8A, COX8C, COXFA4, CPAP, CPSF1, CPSF2, CPSF3, CPSF4, CPSF6, CPSF7, CR1, CRADD, CREB1, CREBBP, CRH, CSF1R, CSF2, CSNK2A1, CSNK2A2, CSNK2B, CSTF1, CSTF2, CSTF2T, CSTF3, CTDP1, CTLA4, CTNNB1, CTR9, CTSK, CTSL, CTSV, CUL1, CYCS, DAXX, DDB2, DDIT3, DDIT4, DEK, DGCR8, DLL1, DLX5, DLX6, DNA2, DPY30, DYRK2, E2F1, E2F4, E2F5, E2F6, E2F7, E2F8, EAF1, EAF2, EED, EGFR, EHMT1, EHMT2, ELF1, ELF2, ELL, ELL2, ELL3, ELOA, ELOA2, ELOB, ELOC, EP300, EPC1, ERBB2, ERCC2, ERCC3, ESR1, ESR2, ESRRA, ESRRB, ESRRG, EXO1, EZH2, FANCC, FANCD2, FANCI, FAS, FASLG, FBXO32, FIP1L1, FKBP5, FOS, FOXG1, FOXO1, FOXO3, FOXO4, FOXO6, FOXP3, FURIN, FZR1, G6PC1, G6PD, GAD1, GAD2, GADD45A, GAMT, GATA1, GATA2, GATA3, GATA4, GATAD2A, GATAD2B, GCK, GEM, GLI2, GLI3, GLS, GLS2, GP1BA, GPAM, GPI, GPRIN1, GPS2, GPX2, GRIA2, GRIN2A, GRIN2B, GSK3B, GSR, GTF2A1, GTF2A2, GTF2B, GTF2E1, GTF2E2, GTF2F1, GTF2F2, GTF2H1, GTF2H2, GTF2H3, GTF2H4, GTF2H5, H19, H2AB1, H2AC14, H2AC18, H2AC20, H2AC4, H2AC6, H2AC7, H2AJ, H2AX, H2AZ2, H2BC1, H2BC11, H2BC12, H2BC12L, H2BC13, H2BC14, H2BC15, H2BC17, H2BC21, H2BC26, H2BC3, H2BC4, H2BC5, H2BC9, H3-3A, H3C1, H3C15, H4C1, HAND2, HDAC1, HDAC10, HDAC11, HDAC2, HDAC3, HDAC4, HDAC5, HDAC6, HDAC7, HDAC8, HDAC9, HES1, HEY1, HEY2, HIGD1C, HIPK1, HIPK2, HIVEP3, HNF4A, HNF4G, HSPD1, HTT, HUS1, ICE1, ICE2, IFNG, IGFBP1, IGFBP3, IHH, IL2, IL2RA, IL3, IL6, ING2, ING5, INS, INTS1, INTS10, INTS11, INTS12, INTS13, INTS14, INTS2, INTS3, INTS4, INTS5, INTS6, INTS7, INTS8, INTS9, IQSEC3, IRAK1, ITCH, ITGA2B, ITGA4, ITGA5, ITGAL, ITGBL1, IWS1, JAG1, JMY, JUN, JUNB, KAT2A, KAT2B, KAT5, KAT6A, KCNIP3, KCTD1, KCTD15, KCTD6, KDM5B, KIT, KLF4, KMT2A, KMT2B, KMT2C, KMT2D, KMT5A, KRABD3, KRABD4, KRABD5, KRAS, L3MBTL1, L3MBTL2, LAMTOR1, LAMTOR2, LAMTOR3, LAMTOR4, LAMTOR5, LBR, LDB1, LEF1, LEO1, LGALS3, LIFR, LMO1, LMO2, LOC100506403, LOC105376156, LSM10, LSM11, MAF, MAGED1, MAML1, MAML2, MAML3, MAMLD1, MAP2K6, MAPK1, MAPK11, MAPK14, MAPK3, MAPKAP1, MAPKAPK5, MAX, MBD3, MDC1, MDM2, MDM4, MEAF6, MECP2, MED1, MED10, MED12, MED13, MED14, MED15, MED16, MED17, MED20, MED23, MED24, MED25, MED26, MED27, MED30, MED31, MED4, MED6, MED7, MED8, MEF2C, MEN1, MET, MGA, MIR106A, MIR132, MIR137, MIR17, MIR18A, MIR20A, MIR215, MIR224, MIR24-1, MIR24-2, MIR26A1, MIR26A2, MIR27A, MIR302B, MIR378A, MIR675, MLH1, MLLT1, MLLT3, MLST8, MMP13, MNAT1, MOBP, MOV10, MRE11, MSH2, MSTN, MSX2, MTA2, MTOR, MYB, MYBL2, MYC, MYL9, NABP1, NABP2, NAMPT, NBN, NCBP1, NCBP2, NCOR1, NCOR2, NDRG1, NEDD4L, NELFA, NELFB, NELFCD, NELFE, NFATC2, NFE2, NFKB1, NFYA, NFYB, NFYC, NKX2-5, NKX3-2, NLRC4, NOC2L, NOP2, NOTCH1, NOTCH2, NOTCH3, NOTCH4, NPAS4, NPM1, NPPA, NPY, NR0B1, NR0B2, NR1D1, NR1D2, NR1H2, NR1H3, NR1H4, NR1I2, NR1I3, NR2C1, NR2C2, NR2C2AP, NR2E1, NR2E3, NR2F1, NR2F6, NR3C1, NR3C2, NR4A1, NR4A2, NR4A3, NR5A1, NR5A2, NR6A1, NRBF2, NRBP1, NUAK1, NUDT21, OCLN, OPRK1, OPRM1, PABPN1, PAF1, PAPOLA, PARP1, PAX5, PBRM1, PCBP4, PCF11, PCGF2, PCGF5, PCGF6, PCK1, PCNA, PDPK1, PERP, PF4, PGR, PHAX, PHC1, PHC2, PHC3, PHF20, PIDD1, PIN1, PINK1, PIP4K2A, PIP4K2B, PIP4K2C, PIP4P1, PITX2, PLAGL1, PLK2, PLK3, PLXNA4, PMAIP1, PML, PMS2, POLR2A, POLR2B, POLR2C, POLR2D, POLR2E, POLR2F, POLR2G, POLR2H, POLR2I, POLR2J, POLR2K, POLR2L, POMC, POU2F1, POU2F2, POU4F1, POU4F2, PPARA, PPARD, PPARG, PPARGC1A, PPARGC1B, PPM1A, PPM1D, PPP1R13B, PPP1R13L, PPP2CA, PPP2CB, PPP2R1A, PPP2R1B, PPP2R5C, PRDM1, PRDM7, PRDX1, PRDX2, PRDX5, PRELID1, PRELID3A, PRKAA1, PRKAA2, PRKAB1, PRKAB2, PRKACA, PRKAG1, PRKAG2, PRKAG3, PRKCB, PRKCQ, PRMT1, PRMT5, PRMT6, PRR5, PSMA1, PSMA2, PSMA3, PSMA4, PSMA5, PSMA6, PSMA7, PSMB1, PSMB2, PSMB3, PSMB4, PSMB5, PSMB6, PSMB7, PSMC1, PSMC2, PSMC3, PSMC4, PSMC5, PSMC6, PSMD1, PSMD11, PSMD12, PSMD13, PSMD14, PSMD2, PSMD3, PSMD6, PSMD7, PSMD8, PTEN, PTPN1, PTPN11, PTPN4, PVALB, RABGGTA, RABGGTB, RAD1, RAD17, RAD50, RAD51, RAD51D, RAD9A, RAD9B, RARA, RARB, RARG, RB1, RBBP4, RBBP5, RBBP7, RBBP8, RBFOX1, RBFOX3, RBL1, RBL2, RBM14, RBPJ, RBX1, RELA, REST, RET, RETN, RFC2, RFC3, RFC4, RFC5, RFFL, RGCC, RHEB, RHNO1, RICTOR, RING1, RMI1, RMI2, RNF111, RNF2, RNF34, RNGTT, RNMT, RNU1-1, RNU11, RNU12, RNU2-1, RNU4-1, RNU4ATAC, RNU5A-1, RORA, RORB, RORC, RPA1, RPA2, RPA3, RPAP2, RPRD1A, RPRD1B, RPRD2, RPS27A, RPTOR, RRAGA, RRAGB, RRAGC, RRAGD, RRM2, RRM2B, RSPO3, RTF1, RUNX1, RUNX2, RUNX3, RXRA, RXRB, RXRG, RYBP, SATB2, SCMH1, SCO2, SEM1, SERPINB13, SERPINE1, SESN1, SESN2, SESN3, SETD1A, SETD1B, SETD9, SFN, SGK1, SIN3A, SIN3B, SIRT1, SIRT3, SKI, SKIC8, SKIL, SKP1, SKP2, SLBP, SLC2A3, SLC38A9, SMAD1, SMAD2, SMAD3, SMAD4, SMAD6, SMAD7, SMARCA2, SMARCA4, SMARCB1, SMARCC1, SMARCC2, SMARCD1, SMARCD2, SMARCD3, SMARCE1, SMURF1, SMURF2, SMYD2, SNAPC1, SNAPC2, SNAPC3, SNAPC4, SNAPC5, SNRPB, SNRPD3, SNRPE, SNRPF, SNRPG, SNW1, SOCS3, SOCS4, SOD2, SOX2, SOX9, SP1, SP7, SPI1, SPP1, SRC, SREBF1, SRF, SRRT, SSRP1, SST, SSU72, STAT1, STEAP3, STK11, STUB1, SUMO1, SUPT16H, SUPT4H1, SUPT5H, SUPT6H, SUZ12, SYMPK, SYT10, TAF1, TAF10, TAF11, TAF12, TAF13, TAF15, TAF1L, TAF2, TAF3, TAF4, TAF4B, TAF5, TAF6, TAF7, TAF7L, TAF8, TAF9, TAF9B, TAL1, TBL1X, TBL1XR1, TBP, TBX5, TCEA1, TCF12, TCF3, TCF7, TCF7L1, TCF7L2, TEAD1, TEAD2, TEAD3, TEAD4, TFAP2A, TFAP2B, TFAP2C, TFAP2D, TFAP2E, TFDP1, TFDP2, TGFA, TGFB1, TGIF1, TGIF2, THBS1, THRA, THRB, TIGAR, TJP1, TMEM219, TNFRSF10A, TNFRSF10B, TNFRSF10C, TNFRSF10D, TNFRSF18, TNRC6A, TNRC6B, TNRC6C, TOP3A, TOPBP1, TP53, TP53AIP1, TP53BP2, TP53I3, TP53INP1, TP53RK, TP63, TP73, TPX2, TRIAP1, TRIM28, TRIM33, TRIM63, TRPC3, TSC1, TSC2, TTC5, TWIST1, TWIST2, TXN, TXNIP, TXNRD1, UBA52, UBB, UBC, UBE2C, UBE2D1, UBE2D3, UBE2E1, UBE2I, UBE2S, UCMA, USP2, USP7, USP9X, UXT, V00590, VDR, VEGFA, VENTX, WDR33, WDR5, WRN, WWOX, WWP1, WWTR1, X04293, X59360, X59361, XPO1, YAF2, YAP1, YBX1, YEATS4, YES1, YWHAB, YWHAE, YWHAG, YWHAH, YWHAQ, YWHAZ, YY1, ZC3H8, ZFHX3, ZFP1, ZFP14, ZFP2, ZFP28, ZFP30, ZFP37, ZFP69, ZFP69B, ZFP90, ZFPM1, ZIK1, ZIM2, ZIM3, ZKSCAN1, ZKSCAN3, ZKSCAN4, ZKSCAN5, ZKSCAN7, ZKSCAN8, ZNF10, ZNF100, ZNF101, ZNF112, ZNF114, ZNF12, ZNF124, ZNF133, ZNF135, ZNF136, ZNF138, ZNF14, ZNF140, ZNF141, ZNF143, ZNF154, ZNF155, ZNF157, ZNF160, ZNF169, ZNF17, ZNF175, ZNF18, ZNF180, ZNF184, ZNF189, ZNF19, ZNF195, ZNF197, ZNF2, ZNF20, ZNF200, ZNF202, ZNF205, ZNF208, ZNF211, ZNF212, ZNF213, ZNF214, ZNF215, ZNF221, ZNF222, ZNF223, ZNF224, ZNF225, ZNF226, ZNF227, ZNF23, ZNF230, ZNF233, ZNF234, ZNF235, ZNF248, ZNF25, ZNF250, ZNF253, ZNF254, ZNF256, ZNF257, ZNF26, ZNF263, ZNF264, ZNF266, ZNF267, ZNF268, ZNF273, ZNF274, ZNF28, ZNF282, ZNF285, ZNF286A, ZNF287, ZNF3, ZNF30, ZNF300, ZNF302, ZNF304, ZNF311, ZNF317, ZNF320, ZNF324, ZNF324B, ZNF331, ZNF333, ZNF334, ZNF337, ZNF33A, ZNF33B, ZNF34, ZNF343, ZNF347, ZNF350, ZNF354A, ZNF354B, ZNF354C, ZNF37A, ZNF382, ZNF383, ZNF385A, ZNF394, ZNF398, ZNF41, ZNF415, ZNF416, ZNF417, ZNF418, ZNF419, ZNF420, ZNF425, ZNF426, ZNF429, ZNF43, ZNF430, ZNF431, ZNF432, ZNF433, ZNF436, ZNF439, ZNF440, ZNF441, ZNF442, ZNF443, ZNF445, ZNF446, ZNF45, ZNF454, ZNF460, ZNF461, ZNF468, ZNF470, ZNF471, ZNF473, ZNF479, ZNF480, ZNF483, ZNF484, ZNF485, ZNF486, ZNF490, ZNF492, ZNF493, ZNF496, ZNF500, ZNF506, ZNF510, ZNF514, ZNF517, ZNF519, ZNF521, ZNF528, ZNF529, ZNF530, ZNF540, ZNF543, ZNF544, ZNF546, ZNF547, ZNF548, ZNF549, ZNF550, ZNF551, ZNF552, ZNF554, ZNF555, ZNF556, ZNF557, ZNF558, ZNF559, ZNF560, ZNF561, ZNF562, ZNF563, ZNF564, ZNF565, ZNF566, ZNF567, ZNF568, ZNF569, ZNF570, ZNF571, ZNF573, ZNF577, ZNF582, ZNF583, ZNF584, ZNF585A, ZNF585B, ZNF586, ZNF587, ZNF589, ZNF595, ZNF596, ZNF597, ZNF599, ZNF600, ZNF605, ZNF606, ZNF607, ZNF610, ZNF611, ZNF613, ZNF614, ZNF615, ZNF616, ZNF619, ZNF620, ZNF621, ZNF624, ZNF625, ZNF626, ZNF627, ZNF641, ZNF649, ZNF655, ZNF658, ZNF658B, ZNF660, ZNF662, ZNF664, ZNF665, ZNF667, ZNF668, ZNF669, ZNF670, ZNF671, ZNF675, ZNF676, ZNF677, ZNF678, ZNF679, ZNF680, ZNF681, ZNF682, ZNF684, ZNF688, ZNF689, ZNF691, ZNF692, ZNF696, ZNF697, ZNF699, ZNF70, ZNF700, ZNF701, ZNF702P, ZNF703, ZNF704, ZNF705A, ZNF705D, ZNF705EP, ZNF705G, ZNF706, ZNF707, ZNF708, ZNF709, ZNF71, ZNF710, ZNF711, ZNF713, ZNF714, ZNF716, ZNF717, ZNF718, ZNF721, ZNF724, ZNF726, ZNF726P1, ZNF727, ZNF729, ZNF730, ZNF732, ZNF735, ZNF736, ZNF737, ZNF738, ZNF74, ZNF740, ZNF746, ZNF747, ZNF749, ZNF750, ZNF75A, ZNF75CP, ZNF75D, ZNF761, ZNF764, ZNF767P, ZNF77, ZNF770, ZNF771, ZNF772, ZNF773, ZNF774, ZNF775, ZNF776, ZNF777, ZNF778, ZNF782, ZNF785, ZNF786, ZNF79, ZNF790, ZNF791, ZNF792, ZNF793, ZNF799, ZNF804B, ZNF839, ZNF840P, ZNF860, ZNF875, ZNF92, ZNF99, ZSCAN25, ZSCAN32